Organism: Saccharomyces cerevisiae S288C
Source: Saccharomyces Genome Database (part 2 of 2)

- EMC2 (YJR088C), Emc2p: chromatin immunoprecipitation-chip, cellular response to heat
- BIR1 (YJR089W), survivin: chromatin immunoprecipitation-chip, cellular response to heat
- ADO1 (YJR105W), adenosine kinase: chromatin immunoprecipitation-chip, cellular response to heat
- LLP1 (YJR112W-A), dolichol-linked oligosaccharide pyrophosphatase LLP1: chromatin immunoprecipitation-chip, cellular response to heat
- BAT2 (YJR148W), branched-chain-amino-acid transaminase BAT2: chromatin immunoprecipitation-chip, cellular response to heat
- ATP7 (YKL016C), F1F0 ATP synthase subunit d: chromatin immunoprecipitation-chip, cellular response to heat
- PAN3 (YKL025C), PAN-complex poly(A)-binding subunit PAN3: chromatin immunoprecipitation-chip, cellular response to heat
- LPX2 (YKL050C), Lpx2p: chromatin immunoprecipitation-chip, cellular response to heat
- MNR2 (YKL064W), putative Mg(2+) transporter MNR2: chromatin immunoprecipitation-chip, cellular response to heat
- PSG1 (YKL077W), Psg1p: chromatin immunoprecipitation-chip, cellular response to heat
- VMA5 (YKL080W), H(+)-transporting V1 sector ATPase subunit C: chromatin immunoprecipitation-chip, cellular response to heat
- BUD2 (YKL092C), GTPase-activating protein BUD2: chromatin immunoprecipitation-chip, cellular response to heat
- MTC2 (YKL098W), Mtc2p: chromatin immunoprecipitation-chip, cellular response to heat
- UTP11 (YKL099C), rRNA-processing protein UTP11: chromatin immunoprecipitation-chip, cellular response to heat
- SEG2 (YKL105C), Seg2p: chromatin immunoprecipitation-chip, cellular response to heat
- AAT1 (YKL106W), aspartate transaminase AAT1: chromatin immunoprecipitation-chip, cellular response to heat
- PGM1 (YKL127W), phosphoglucomutase PGM1: chromatin immunoprecipitation-chip, cellular response to heat
- KKQ8 (YKL168C), putative serine/threonine protein kinase KKQ8: chromatin immunoprecipitation-chip, cellular response to heat
- COY1 (YKL179C), CCAAT displacement transcription factor COY1: chromatin immunoprecipitation-chip, cellular response to heat
- YKR005C, uncharacterized protein: chromatin immunoprecipitation-chip, cellular response to heat
- TOF2 (YKR010C), Tof2p: chromatin immunoprecipitation-chip, cellular response to heat
- PRY2 (YKR013W), sterol-binding protein: chromatin immunoprecipitation-chip, cellular response to heat
- YKR015C, uncharacterized protein: chromatin immunoprecipitation-chip, cellular response to heat
- DID2 (YKR035W-A), Did2p: chromatin immunoprecipitation-chip, cellular response to heat
- UIP5 (YKR044W), Uip5p: chromatin immunoprecipitation-chip, cellular response to heat
- GLG1 (YKR058W), glycogenin glucosyltransferase GLG1: chromatin immunoprecipitation-chip, cellular response to heat
- MTD1 (YKR080W), methylenetetrahydrofolate dehydrogenase (NAD(+)): chromatin immunoprecipitation-chip, cellular response to heat
- HBS1 (YKR084C), ribosome dissociation factor GTPase HBS1: chromatin immunoprecipitation-chip, cellular response to heat
- PTR2 (YKR093W), Ptr2p: chromatin immunoprecipitation-chip, cellular response to heat
- YKR104W, uncharacterized protein: chromatin immunoprecipitation-chip, cellular response to heat
- ISA1 (YLL027W), Fe-binding Fe/S cluster assembly protein ISA1: chromatin immunoprecipitation-chip, cellular response to heat
- IRC19 (YLL033W), Irc19p: chromatin immunoprecipitation-chip, cellular response to heat
- YLL054C, uncharacterized protein: chromatin immunoprecipitation-chip, cellular response to heat
- PML1 (YLR016C), Pml1p: chromatin immunoprecipitation-chip, cellular response to heat
- MEU1 (YLR017W), S-methyl-5-thioadenosine phosphorylase: chromatin immunoprecipitation-chip, cellular response to heat
- RSC58 (YLR033W), Rsc58p: chromatin immunoprecipitation-chip, cellular response to heat
- PDC1 (YLR044C), indolepyruvate decarboxylase 1: chromatin immunoprecipitation-chip, cellular response to heat
- GAA1 (YLR088W), GPI-anchor transamidase subunit GAA1: chromatin immunoprecipitation-chip, cellular response to heat
- SEN2 (YLR105C), tRNA splicing endonuclease subunit SEN2: chromatin immunoprecipitation-chip, cellular response to heat
- CCW12 (YLR110C), Ccw12p: chromatin immunoprecipitation-chip, cellular response to heat
- CFT2 (YLR115W), cleavage polyadenylation factor subunit CFT2: chromatin immunoprecipitation-chip, cellular response to heat
- USB1 (YLR132C), phosphoric diester hydrolase: chromatin immunoprecipitation-chip, cellular response to heat
- PDC5 (YLR134W), indolepyruvate decarboxylase 5: chromatin immunoprecipitation-chip, cellular response to heat
- RRN5 (YLR141W), Rrn5p: chromatin immunoprecipitation-chip, cellular response to heat
- ACF2 (YLR144C), endo-1,3(4)-beta-glucanase: chromatin immunoprecipitation-chip, cellular response to heat
- DPH5 (YLR172C), diphthine synthase: chromatin immunoprecipitation-chip, cellular response to heat
- TAG1 (YLR173W), Tag1p: chromatin immunoprecipitation-chip, cellular response to heat
- EMG1 (YLR186W), 18S rRNA pseudouridine methyltransferase: chromatin immunoprecipitation-chip, cellular response to heat
- MMR1 (YLR190W), Mmr1p: chromatin immunoprecipitation-chip, cellular response to heat
- NCW2 (YLR194C), Ncw2p: microarray RNA expression level
- PBA1 (YLR199C), Pba1p: chromatin immunoprecipitation-chip, cellular response to heat
- ECM22 (YLR228C), Ecm22p: chromatin immunoprecipitation-chip, cellular response to heat
- IRC20 (YLR247C), E3 ubiquitin-protein ligase IRC20: chromatin immunoprecipitation-chip, cellular response to heat
- YLR264C-A, uncharacterized protein: chromatin immunoprecipitation-chip, cellular response to heat
- YHC1 (YLR298C), Yhc1p: chromatin immunoprecipitation-chip, cellular response to heat
- NUP2 (YLR335W), nucleoporin NUP2: chromatin immunoprecipitation-chip, cellular response to heat
- SGD1 (YLR336C), Sgd1p: chromatin immunoprecipitation-chip, cellular response to heat
- SPO77 (YLR341W), Spo77p: chromatin immunoprecipitation-chip, cellular response to heat
- ELO3 (YLR372W), fatty acid elongase ELO3: chromatin immunoprecipitation-chip, cellular response to heat
- VID22 (YLR373C), Vid22p: chromatin immunoprecipitation-chip, cellular response to heat
- DUS4 (YLR405W), tRNA dihydrouridine synthase: chromatin immunoprecipitation-chip, cellular response to heat
- INA1 (YLR413W), Ina1p: chromatin immunoprecipitation-chip, cellular response to heat
- YLR415C, uncharacterized protein: chromatin immunoprecipitation-chip, cellular response to heat
- VPS36 (YLR417W), ESCRT-II subunit protein VPS36: chromatin immunoprecipitation-chip, cellular response to heat
- SPP382 (YLR424W), mRNA splicing protein SPP382: chromatin immunoprecipitation-chip, cellular response to heat
- TSR2 (YLR435W), Tsr2p: chromatin immunoprecipitation-chip, cellular response to heat
- ECM7 (YLR443W), Ecm7p: chromatin immunoprecipitation-chip, cellular response to heat
- MRPL39 (YML009C), mitochondrial 54S ribosomal protein bL33m MRPL39: chromatin immunoprecipitation-chip, cellular response to heat
- SPT5 (YML010W), transcription elongation factor SPT5: chromatin immunoprecipitation-chip, cellular response to heat
- RAD33 (YML011C), Rad33p: chromatin immunoprecipitation-chip, cellular response to heat
- TRM9 (YML014W), tRNA (carboxymethyluridine(34)-5-O)-methyltransferase: chromatin immunoprecipitation-chip, cellular response to heat
- YOX1 (YML027W), Yox1p: chromatin immunoprecipitation-chip, cellular response to heat
- RPL6A (YML073C), 60S ribosomal protein eL6 RPL6A: chromatin immunoprecipitation-chip, cellular response to heat
- CDC5 (YMR001C), polo kinase CDC5: chromatin immunoprecipitation-chip, cellular response to heat
- TAF4 (YMR005W), Taf4p: chromatin immunoprecipitation-chip, cellular response to heat
- PLB1 (YMR008C), lysophospholipase: chromatin immunoprecipitation-chip, cellular response to heat
- ADI1 (YMR009W), acireductone dioxygenase (Ni2+-requiring): chromatin immunoprecipitation-chip, cellular response to heat
- YMR013W-A: chromatin immunoprecipitation-chip, cellular response to heat
- SOK2 (YMR016C), Sok2p: chromatin immunoprecipitation-chip, cellular response to heat
- MSS1 (YMR023C), Mss1p: chromatin immunoprecipitation-chip, cellular response to heat
- MRPL3 (YMR024W), mitochondrial 54S ribosomal protein mL44 MRPL3: chromatin immunoprecipitation-chip, cellular response to heat
- EIS1 (YMR031C), Eis1p: chromatin immunoprecipitation-chip, cellular response to heat
- HOF1 (YMR032W), formin-binding protein HOF1: chromatin immunoprecipitation-chip, cellular response to heat
- IMP2 (YMR035W), endopeptidase catalytic subunit: chromatin immunoprecipitation-chip, cellular response to heat
- UBX4 (YMR067C), Ubx4p: chromatin immunoprecipitation-chip, cellular response to heat
- UTP15 (YMR093W), snoRNA-binding rRNA-processing protein UTP15: chromatin immunoprecipitation-chip, cellular response to heat
- ASC1 (YMR116C), 40S ribosomal protein RACK1 ASC1: chromatin immunoprecipitation-chip, cellular response to heat
- SHH3 (YMR118C), protein SHH3: chromatin immunoprecipitation-chip, cellular response to heat
- RPL15B (YMR121C), 60S ribosomal protein eL15 RPL15B: chromatin immunoprecipitation-chip, cellular response to heat
- YIM1 (YMR152W), Yim1p: chromatin immunoprecipitation-chip, cellular response to heat
- HLJ1 (YMR161W), type I HSP40 co-chaperone HLJ1: chromatin immunoprecipitation-chip, cellular response to heat
- MSS11 (YMR164C), Mss11p: chromatin immunoprecipitation-chip, cellular response to heat
- ICY1 (YMR195W), Icy1p: chromatin immunoprecipitation-chip, cellular response to heat
- YMR206W, uncharacterized protein: chromatin immunoprecipitation-chip, cellular response to heat
- GAS3 (YMR215W), putative 1,3-beta-glucanosyltransferase: chromatin immunoprecipitation-chip, cellular response to heat
- RPL20A (YMR242C), 60S ribosomal protein eL20 RPL20A: chromatin immunoprecipitation-chip, cellular response to heat
- YMR247W-A, uncharacterized protein: chromatin immunoprecipitation-chip, cellular response to heat
- GAD1 (YMR250W), glutamate decarboxylase GAD1: chromatin immunoprecipitation-chip, cellular response to heat
- PET111 (YMR257C), Pet111p: chromatin immunoprecipitation-chip, cellular response to heat
- BUL1 (YMR275C), ubiquitin-ubiquitin ligase BUL1: chromatin immunoprecipitation-chip, cellular response to heat
- AEP2 (YMR282C), Aep2p: chromatin immunoprecipitation-chip, cellular response to heat
- RIT1 (YMR283C), tRNA A64-2'-O-ribosylphosphate transferase: chromatin immunoprecipitation-chip, cellular response to heat
- YMR316C-A, uncharacterized protein: microarray RNA expression level
- DIA1 (YMR316W), Dia1p: microarray RNA expression level
- ADH6 (YMR318C), NADP-dependent alcohol dehydrogenase: chromatin immunoprecipitation-chip, cellular response to heat
- YMR321C, uncharacterized protein: chromatin immunoprecipitation-chip, cellular response to heat
- PET8 (YNL003C), Pet8p: chromatin immunoprecipitation-chip, cellular response to heat
- YNL040W, putative alanine--tRNA ligase: chromatin immunoprecipitation-chip, cellular response to heat
- AQR1 (YNL065W), Aqr1p: chromatin immunoprecipitation-chip, cellular response to heat
- LAT1 (YNL071W), dihydrolipoyllysine-residue acetyltransferase: chromatin immunoprecipitation-chip, cellular response to heat
- EOS1 (YNL080C), Eos1p: chromatin immunoprecipitation-chip, cellular response to heat
- YNL095C, uncharacterized protein: chromatin immunoprecipitation-chip, cellular response to heat
- ASI2 (YNL159C), Asi2p: chromatin immunoprecipitation-chip, cellular response to heat
- RRG9 (YNL213C), mitochondrial ribosome assembly protein RRG9: chromatin immunoprecipitation-chip, cellular response to heat
- IES2 (YNL215W), Ies2p: chromatin immunoprecipitation-chip, cellular response to heat
- SIN4 (YNL236W), Sin4p: chromatin immunoprecipitation-chip, cellular response to heat
- ZWF1 (YNL241C), glucose-6-phosphate dehydrogenase: chromatin immunoprecipitation-chip
- POL2 (YNL262W), DNA polymerase epsilon catalytic subunit: chromatin immunoprecipitation-chip, cellular response to heat
- ALP1 (YNL270C), arginine permease ALP1: chromatin immunoprecipitation-chip, cellular response to heat
- PRM1 (YNL279W), pheromone-regulated protein PRM1: chromatin immunoprecipitation-chip, cellular response to heat
- MRX6 (YNL295W), Mrx6p: chromatin immunoprecipitation-chip, cellular response to heat
- SKP2 (YNL311C), putative SCF ubiquitin ligase complex subunit SKP2: chromatin immunoprecipitation-chip, cellular response to heat
- EMW1 (YNL313C), tetratricopeptide repeat-containing protein EMW1: chromatin immunoprecipitation-chip, cellular response to heat
- PFA3 (YNL326C), palmitoyltransferase PFA3: chromatin immunoprecipitation-chip, cellular response to heat
- SNZ2 (YNL333W), pyridoxine biosynthesis protein SNZ2: chromatin immunoprecipitation-chip, cellular response to heat
- ZRG17 (YNR039C), Zn(2+) transporter ZRG17: chromatin immunoprecipitation-chip, cellular response to heat
- BIO4 (YNR057C), dethiobiotin synthase: chromatin immunoprecipitation-chip, cellular response to heat
- YNR061C, uncharacterized protein: chromatin immunoprecipitation-chip, cellular response to heat
- YNR065C, uncharacterized protein: chromatin immunoprecipitation-chip, cellular response to heat
- YNR066C, uncharacterized protein: chromatin immunoprecipitation-chip, cellular response to heat
- DSE4 (YNR067C), endo-1,3(4)-beta-glucanase: chromatin immunoprecipitation-chip, cellular response to heat
- RPB11 (YOL005C), DNA-directed RNA polymerase II core subunit RPB11: chromatin immunoprecipitation-chip, cellular response to heat
- YOL014W, uncharacterized protein: microarray RNA expression level
- CMK2 (YOL016C), calmodulin-dependent protein kinase CMK2: microarray RNA expression level
- YOL024W, uncharacterized protein: chromatin immunoprecipitation-chip, cellular response to heat
- YAP7 (YOL028C), Yap7p: chromatin immunoprecipitation-chip, cellular response to heat
- YOL057W, dipeptidyl-peptidase III: chromatin immunoprecipitation-chip, cellular response to heat
- APM4 (YOL062C), Apm4p: chromatin immunoprecipitation-chip, cellular response to heat
- DSC2 (YOL073C), Dsc2p: chromatin immunoprecipitation-chip, cellular response to heat
- DUF1 (YOL087C), Duf1p: chromatin immunoprecipitation-chip, cellular response to heat
- RRI2 (YOL117W), Rri2p: chromatin immunoprecipitation-chip, cellular response to heat
- PFK27 (YOL136C), 6-phosphofructo-2-kinase: chromatin immunoprecipitation-chip, cellular response to heat
- PSF3 (YOL146W), DNA replication protein PSF3: chromatin immunoprecipitation-chip, cellular response to heat
- BDS1 (YOL164W), sulfuric ester hydrolase: chromatin immunoprecipitation-chip, cellular response to heat
- STI1 (YOR027W), Hsp90 cochaperone STI1: chromatin immunoprecipitation-chip, cellular response to heat
- CRS5 (YOR031W), pseudo: chromatin immunoprecipitation-chip, cellular response to heat
- TOM6 (YOR045W), Tom6p: chromatin immunoprecipitation-chip, cellular response to heat
- TMC1 (YOR052C), Tmc1p: microarray RNA expression level
- NOB1 (YOR056C), rRNA-binding endoribonuclease: chromatin immunoprecipitation-chip, cellular response to heat
- CYT1 (YOR065W), ubiquinol--cytochrome-c reductase catalytic subunit CYT1: chromatin immunoprecipitation-chip, cellular response to heat
- TGL5 (YOR081C), triacylglycerol lipase: chromatin immunoprecipitation-chip, cellular response to heat
- PTC5 (YOR090C), type 2C protein phosphatase PTC5: chromatin immunoprecipitation-chip, cellular response to heat
- RPS7A (YOR096W), 40S ribosomal protein eS7 RPS7A: chromatin immunoprecipitation-chip, cellular response to heat
- CEX1 (YOR112W), COPI-interacting protein CEX1: chromatin immunoprecipitation-chip, cellular response to heat
- PDR5 (YOR153W), ATP-binding cassette multidrug transporter PDR5: chromatin immunoprecipitation-chip, cellular response to heat
- SME1 (YOR159C), mRNA splicing protein SME1: chromatin immunoprecipitation-chip, cellular response to heat
- MED4 (YOR174W), Med4p: chromatin immunoprecipitation-chip, cellular response to heat
- SLK19 (YOR195W), Slk19p: chromatin immunoprecipitation-chip, cellular response to heat
- MCA1 (YOR197W), Ca(2+)-dependent cysteine protease MCA1: chromatin immunoprecipitation-chip, cellular response to heat
- AIM41 (YOR215C), Aim41p: chromatin immunoprecipitation-chip, cellular response to heat
- RCN2 (YOR220W), Rcn2p: microarray RNA expression level
- ODC2 (YOR222W), mitochondrial 2-oxodicarboxylate carrier: chromatin immunoprecipitation-chip, cellular response to heat
- MCP1 (YOR228C), Mcp1p: chromatin immunoprecipitation-chip, cellular response to heat
- KIN4 (YOR233W), putative serine/threonine protein kinase KIN4: chromatin immunoprecipitation-chip, cellular response to heat
- DSE3 (YOR264W), Dse3p: chromatin immunoprecipitation-chip, cellular response to heat
- RBL2 (YOR265W), Rbl2p: chromatin immunoprecipitation-chip, cellular response to heat
- MOD5 (YOR274W), tRNA dimethylallyltransferase: chromatin immunoprecipitation-chip, cellular response to heat
- RDL1 (YOR285W), thiosulfate sulfurtransferase RDL1: chromatin immunoprecipitation-chip, cellular response to heat
- YOR289W, uncharacterized protein: chromatin immunoprecipitation-chip, cellular response to heat
- SNF2 (YOR290C), SWI/SNF catalytic subunit SNF2: chromatin immunoprecipitation-chip, cellular response to heat
- RPS10A (YOR293W), 40S ribosomal protein eS10 RPS10A: chromatin immunoprecipitation-chip, cellular response to heat
- RAX1 (YOR301W), Rax1p: chromatin immunoprecipitation-chip, cellular response to heat
- ISW2 (YOR304W), DNA translocase: chromatin immunoprecipitation-chip, cellular response to heat
- NOP58 (YOR310C), RNA-processing protein NOP58: chromatin immunoprecipitation-chip, cellular response to heat
- MYO2 (YOR326W), myosin 2: chromatin immunoprecipitation-chip, cellular response to heat
- REV1 (YOR346W), deoxycytidyl transferase: chromatin immunoprecipitation-chip, cellular response to heat
- YOR365C, putative flavin adenine dinucleotide transporter: chromatin immunoprecipitation-chip, cellular response to heat
- NUD1 (YOR373W), Nud1p: chromatin immunoprecipitation-chip, cellular response to heat
- YOR376W-A, uncharacterized protein: chromatin immunoprecipitation-chip, cellular response to heat
- YOR385W, uncharacterized protein: microarray RNA expression level
- YOR389W, uncharacterized protein: chromatin immunoprecipitation-chip, cellular response to heat
- CHL1 (YPL008W), DNA helicase: chromatin immunoprecipitation-chip, cellular response to heat
- RQC2 (YPL009C), Rqc2p: chromatin immunoprecipitation-chip, cellular response to heat
- TAF3 (YPL011C), Taf3p: chromatin immunoprecipitation-chip, cellular response to heat
- CIP1 (YPL014W), Cip1p: microarray RNA expression level
- HST2 (YPL015C), histone deacetylase HST2: chromatin immunoprecipitation-chip, cellular response to heat
- TRM44 (YPL030W), tRNA (uracil) methyltransferase: chromatin immunoprecipitation-chip, cellular response to heat
- EGD1 (YPL037C), Egd1p: chromatin immunoprecipitation-chip, cellular response to heat
- VPS16 (YPL045W), tethering complex subunit VPS16: chromatin immunoprecipitation-chip, cellular response to heat
- GRX5 (YPL059W), monothiol glutaredoxin GRX5: chromatin immunoprecipitation-chip, cellular response to heat
- RGL1 (YPL066W), Rgl1p: chromatin immunoprecipitation-chip, cellular response to heat
- MUK1 (YPL070W), guanine nucleotide exchange factor MUK1: chromatin immunoprecipitation-chip, cellular response to heat
- SYH1 (YPL105C), Syh1p: chromatin immunoprecipitation-chip, cellular response to heat
- GDE1 (YPL110C), glycerophosphocholine phosphodiesterase: chromatin immunoprecipitation-chip, cellular response to heat
- COX11 (YPL132W), Cox11p: chromatin immunoprecipitation-chip, cellular response to heat
- PRM4 (YPL156C), pheromone-regulated protein PRM4: chromatin immunoprecipitation-chip, cellular response to heat
- TGS1 (YPL157W), RNA methyltransferase: chromatin immunoprecipitation-chip, cellular response to heat
- SVS1 (YPL163C), Svs1p: chromatin immunoprecipitation-chip, cellular response to heat
- COX10 (YPL172C), protoheme IX farnesyltransferase: chromatin immunoprecipitation-chip, cellular response to heat
- SPT14 (YPL175W), phosphatidylinositol N-acetylglucosaminyltransferase SPT14: chromatin immunoprecipitation-chip, cellular response to heat
- CTI6 (YPL181W), Cti6p: chromatin immunoprecipitation-chip, cellular response to heat
- RTC6 (YPL183W-A), mitochondrial 54S ribosomal protein bL36m RTC6: chromatin immunoprecipitation-chip, cellular response to heat
- MRN1 (YPL184C), Mrn1p: chromatin immunoprecipitation-chip, cellular response to heat
- IPL1 (YPL209C), aurora kinase: chromatin immunoprecipitation-chip, cellular response to heat
- CBP3 (YPL215W), Cbp3p: chromatin immunoprecipitation-chip, cellular response to heat
- BMS1 (YPL217C), GTPase BMS1: chromatin immunoprecipitation-chip, cellular response to heat
- VMA11 (YPL234C), H(+)-transporting V0 sector ATPase subunit c': chromatin immunoprecipitation-chip, cellular response to heat
- RVB2 (YPL235W), RuvB family ATP-dependent DNA helicase reptin: chromatin immunoprecipitation-chip, cellular response to heat
- KAR9 (YPL269W), Kar9p: chromatin immunoprecipitation-chip, cellular response to heat
- RLF2 (YPR018W), Rlf2p: chromatin immunoprecipitation-chip, cellular response to heat
- SDD4 (YPR022C), Sdd4p: chromatin immunoprecipitation-chip, cellular response to heat
- TIF5 (YPR041W), translation initiation factor eIF5: chromatin immunoprecipitation-chip, cellular response to heat
- MSF1 (YPR047W), phenylalanine--tRNA ligase: chromatin immunoprecipitation-chip, cellular response to heat
- YPR063C, uncharacterized protein: chromatin immunoprecipitation-chip, cellular response to heat
- PIN3 (YPR154W), Pin3p: chromatin immunoprecipitation-chip, cellular response to heat
- TDA6 (YPR157W), Tda6p: chromatin immunoprecipitation-chip, cellular response to heat
- BET2 (YPR176C), Rab geranylgeranyltransferase BET2: chromatin immunoprecipitation-chip, cellular response to heat
- RPO26 (YPR187W), DNA-directed RNA polymerase core subunit RPO26: chromatin immunoprecipitation-chip, cellular response to heat
- YPR196W, putative maltose-responsive transcription factor: chromatin immunoprecipitation-chip, cellular response to heat

Regulator: UGA3
Regulator gene: YDL170W, Uga3p
